SIRT2 (sirtuin 2)
Signalling relations curated in SPIKE. Organism: Homo sapiens.

- Member of: Sirtuins (family)
- Downstream: SIRT2 inhibits (-) the regulation of ATG7 by FOXO1 by deacetylation, acting on FOXO1 [Zhao 2010, PMID 20543840]
- Downstream: SIRT2 activates (+) FOXO1 by deacetylation [Russell 2007, PMID 17684529]
- Downstream: SIRT2 inhibits (-) the regulation of FOXO1 by AKT1 by deacetylation, acting on FOXO1 [Russell 2007, PMID 17684529]
- Downstream: SIRT2 inhibits (-) H3 by deacetylation, acting on H3C7 [Das 2009, PMID 19270680]
- Interacts with: KAT2B (Y2H) [PMID 12887892, 17145710]; MYOD1 (Y2H) [PMID 17145710]; HDAC6 (IP) [PMID 12620231, 16189514]; H1-1 [PMID 19895577]; SPOP (Y2H) [PMID 17145710, 17353931]; PHB2 (Y2H) [PMID 17145710, 17353931]; SARS2 (IP) [PMID 17353931]; ELL (Y2H) [PMID 17145710, 17353931]; SARS1 (Y2H) [PMID 17145710, 17353931]; SIL1 (IP) [PMID 17353931]; RTN4 (Y2H) [PMID 17145710, 17353931]; FOXO3 [PMID 17521387]; GYS1 (Y2H) [PMID 17145710, 17353931]; KAT2A (Y2H) [PMID 17145710]; KRT78 (Y2H) [PMID 17145710, 17353931]